EC 2.7.11.18: myosin-light-chain kinase (BRENDA) (part 7 of 12)

Ki:
- Ki values of the pseudosubstrates in nano- to micromolar range; eukaryota [Kemp 1991]

IC50:
- 0.00045 mM for kaempferol (i.e. 3,5,7-trihydroxy-2-(4-hydroxyphenyl)-1-benzopyran-4-one, IC50: 0.00045 mM); Bos taurus [Rogers 1989]
- 0.001 mM for 3,3',4'-trihydroxyflavone (IC50: 0.001 mM); Gallus gallus [Jinsart 1991a]
- 0.0019 mM for Wortmannin (i.e. MS-54, IC50: 0.0019 mM, irreversible, highly selective, kinetics, high concentrations of ATP protect); Gallus gallus [Nakanishi 1992]
- 0.002 mM for mitoxanthrone (IC50: 0.002 mM); Gallus gallus [Jinsart 1992]
- 0.004 mM for kaempferol (IC50: 0.004 mM); Gallus gallus [Jinsart 1991a]
- 0.005 mM for fisetin (IC50: 0.005 mM); Gallus gallus [Jinsart 1991a]
- 0.006 mM for D-sphingosine (IC50: 0.006 mM); Gallus gallus [Jinsart 1991b]
- 0.006 mM for myricetin (IC50: 0.006 mM); Gallus gallus [Jinsart 1991a]
- 0.006 mM for oleylamine (IC50: 0.006 mM); Gallus gallus [Jinsart 1991b]
- 0.006 mM for quercetin (IC50: 0.006 mM); Gallus gallus [Jinsart 1991a]
- 0.008 mM for dihydrosphingosine (erythro- and threo-dihydrosphingosine, IC50: 0.008 mM); Gallus gallus [Jinsart 1991b]
- 0.008 mM for Dimethyldioctadecylammonium bromide (IC50: 0.008 mM); Gallus gallus [Jinsart 1991b]
- 0.008 mM for emodin (IC50: 0.008 mM); Gallus gallus [Jinsart 1992]
- 0.008 mM for kaempferid (IC50: 0.008 mM); Gallus gallus [Jinsart 1991a]
- 0.0092 mM for MS-347a (from Aspergillus sp. KY52178, structurally related to sydowinin B, irreversible, inhibition of calmodulin-dependent and independent activity, IC50: 0.0092 mM); Gallus gallus [Nakanishi 1989]
- 0.01 mM for N-methyloctadecylamine (IC50: 0.01 mM); Gallus gallus [Jinsart 1991b]
- 0.011 mM for hexadecyltrimethylammonium bromide (IC50: 0.011 mM); Gallus gallus [Jinsart 1991b]
- 0.011 mM for Octadecylamine (IC50: 0.011 mM); Gallus gallus [Jinsart 1991b]
- 0.011 mM for Tetradecyltrimethylammonium bromide (IC50: 0.011 mM); Gallus gallus [Jinsart 1991b]
- 0.012 mM for tetradecylamine (IC50: 0.012 mM); Gallus gallus [Jinsart 1991b]
- 0.012 mM for tricetin (IC50: 0.012 mM); Gallus gallus [Jinsart 1991a]
- 0.013 mM for stearoylcholine iodide (IC50: 0.013 mM); Gallus gallus [Jinsart 1991b]
- 0.014 mM for alizarin (IC50: 0.014 mM); Gallus gallus [Jinsart 1992]
- 0.014 mM for palmitoylcholine iodide (IC50: 0.014 mM); Gallus gallus [Jinsart 1991b]
- 0.016 mM for hexadecylamine (IC50: 0.016 mM); Gallus gallus [Jinsart 1991b]
- 0.018 mM for 1,4-diaminoanthraquinone (IC50: 0.018 mM); Gallus gallus [Jinsart 1992]
- 0.019 mM for tridecylamine (IC50: 0.019 mM); Gallus gallus [Jinsart 1991b]
- 0.02 mM for 7,8,3',4'-tetrahydroxyflavone (IC50: 0.02 mM); Gallus gallus [Jinsart 1991a]
- 0.02 mM for chrysazine (IC50: 0.02 mM); Gallus gallus [Jinsart 1992]
- 0.02 mM for galangin (IC50: 0.02 mM); Gallus gallus [Jinsart 1991a]
- 0.02 mM for myristoylcholine iodide (IC50: 0.02 mM); Gallus gallus [Jinsart 1991b]
- 0.023 mM for apigenin (IC50: 0.023 mM); Gallus gallus [Jinsart 1991a]
- 0.024 mM for 5,4'-dihydroxyflavone (IC50: 0.024 mM); Gallus gallus [Jinsart 1991a]
- 0.025 mM for purpurin (IC50: 0.025 mM); Gallus gallus [Jinsart 1992]
- 0.026 mM for luteolin (IC50: 0.026 mM); Gallus gallus [Jinsart 1991a]
- 0.026 mM for quercetagetin (IC50: 0.026 mM); Gallus gallus [Jinsart 1991a]
- 0.026 mM for quinizarin (IC50: 0.026 mM); Gallus gallus [Jinsart 1992]
- 0.028 mM for morin (IC50: 0.028 mM); Gallus gallus [Jinsart 1991a]
- 0.029 mM for RKKYKYRRK-NH2; Homo sapiens [Feighery 2008]
- 0.037 mM for anthraflavic acid (IC50: 0.037 mM); Gallus gallus [Jinsart 1992]
- 0.038 mM for Sodium tetradecylsulfate (IC50: 0.038 mM); Gallus gallus [Jinsart 1991b]
- 0.04 mM for merocyanine dye (C16) (IC50: 0.040 mM); Gallus gallus [Jinsart 1991b]
- 0.043 mM for 5,7-dihydroxyflavone (IC50: 0.043 mM); Gallus gallus [Jinsart 1991a]
- 0.043 mM for Sodium octadecylsulfate (IC50: 0.043 mM); Gallus gallus [Jinsart 1991b]
- 0.049 mM for 1-hexadecylpyridinium bromide (IC50: 0.049 mM); Gallus gallus [Jinsart 1991b]
- 0.049 mM for sodium dodecylsulfate (IC50: 0.049 mM); Gallus gallus [Jinsart 1991b]
- 0.053 mM for quinalizarin (IC50: 0.053 mM); Gallus gallus [Jinsart 1992]
- 0.055 mM for dioctylamine (IC50: 0.055 mM); Gallus gallus [Jinsart 1991b]
- 0.063 mM for 1,12-diaminododecane (IC50: 0.063 mM); Gallus gallus [Jinsart 1991b]
- 0.078 mM for dodecyltrimethylammonium bromide (IC50: 0.078 mM); Gallus gallus [Jinsart 1991b]
- 0.08 mM for dihydroquercetin (IC50: 0.08 mM); Gallus gallus [Jinsart 1991a]
- 0.083 mM for dodecylamine (IC50: 0.083 mM); Gallus gallus [Jinsart 1991b]
- 0.12 mM for lauroylcholine iodide (IC50: 0.12 mM); Gallus gallus [Jinsart 1991b]
- 0.137 mM for quercetrin (IC50: 0.137 mM); Gallus gallus [Jinsart 1991a]
- 0.17 mM for dihydroapigenin (IC50: 0.17 mM); Gallus gallus [Jinsart 1991a]
- 0.18 mM for dihydrofisetin (IC50: 0.18 mM); Gallus gallus [Jinsart 1991a]
- 0.2 mM for decylamine (IC50: 0.2 mM); Gallus gallus [Jinsart 1991b]
- 0.262 mM for 3',4'-dihydroxyflavone (IC50: 0.262 mM); Gallus gallus [Jinsart 1991a]
- 0.32 mM for (-)-epicatechin (IC50: 0.32 mM); Gallus gallus [Jinsart 1991a]
- 0.32 mM for rutin (IC50: 0.32 mM); Gallus gallus [Jinsart 1991a]
- 0.44 mM for (+)-catechin (IC50: 0.44 mM); Gallus gallus [Jinsart 1991a]

KM:
- Michaelis-Menten kinetics, kinetic scheme of the mathematical model considers interactions among Ca2+, calmodulin and MLCK, and the well-known 4-state actomyosin latch bridge model, whereby a link between them is accomplished by the conservation relation of all species of MLCK, detailed overview; Rattus norvegicus [Fajmut 2008]
- in the presence of wortmannin; Gallus gallus [Nakanishi 1992]
- kinetic constants for enzymes from various sources with different myosin light chains as substrates; Gallus gallus, Meleagris gallopavo, Cavia porcellus, Homo sapiens, Rattus norvegicus, Bos taurus, Canis lupus familiaris [Stull 1986]
- kinetics of myosin light chain kinase activation of smooth muscle myosin in an in vitro model system, kinetic modelling, overview. The dissociation of MLCK from phosphorylated smooth muscle myosin is rate-limiting and that the rate of the phosphorylation step is faster than this dissociation rate. Association to smooth muscle myosin is much faster than to smooth muscle myosin. The probability of MLCK interacting with unphosphorylated versus smooth muscle myosin is 55-460 times greater; Gallus gallus [Hong 2013]
- steady-state kinetic parameters of MLCK toward 4 different substrates: the 2-headed heavy meromyosin (HMM) soluble subfragments of both smooth muscle myosin II and non-muscle myosin IIB, each containing their respective smooth or non-muscle regulatory light chains, and the 2 types of free regulatory light chains. MLCK has an about 2fold higher kcat for both smooth muscle myosin II substrates compared with non-muscle myosin IIB substrates, whereas Km values are very similar; Gallus gallus [Alcala 2016]
- 0.000002 mM for Calmodulin (30°C, pH 6.8); Bos taurus [Bartelt 1987]
- 0.000002 mM for Calmodulin (30°C, pH 7.5); Rattus norvegicus [Bissonnette 1989]
- 0.0025 mM for [non-muscle heavy meromyosin IIB] (pH 7.6, 25°C); Gallus gallus [Alcala 2016]
- 0.0026 mM for [smooth muscle heavy meromyosin] (pH 7.6, 25°C); Gallus gallus [Alcala 2016]
- 0.004 mM for Dictyostelium myosin (22°C, pH 7.5); Dictyostelium discoideum [Tan 1990]
- 0.004 mM for myosin (myosin from Dictyostelium); Dictyostelium discoideum [Tan 1990]
- 0.0043 mM for myosin light chain (cardiac MLCK); Mus musculus [Chan 2008]
- 0.005 mM for [ventricular isoform of myosin regulatory light chain MLC2v] (at 25°C, pH not specified in the publication); Homo sapiens [Kamikubo 2020]
- 0.005 mM for myosin light chain; Meleagris gallopavo [Adelstein 1982]
- 0.005 mM for myosin light chain (24°C, pH 7.3); Meleagris gallopavo [Adelstein 1981]
- 0.005-0.0095 mM for myosin light chain; Gallus gallus, Bos taurus, Oryctolagus cuniculus [Gallagher 1991a, Yamazaki 1987, Nunnally 1985]
- 0.005-0.0095 mM for myosin light chain (30°C, pH 7.2); Bos taurus [Yamazaki 1987, Rogers 1989]
- 0.0051 mM for [non-muscle regulatory light chain] (pH 7.6, 25°C); Gallus gallus [Alcala 2016]
- 0.0067 mM for myosin regulatory light chain (pH 7, M968P); Oryctolagus cuniculus [Padre 2000]
- 0.0072 mM for [smooth muscle regulatory light chain] (pH 7.6, 25°C); Gallus gallus [Alcala 2016]
- 0.0075 mM for BpaKKRAARATSNVFA (25°C, pH 7, Bpa is the photoreactive amino acid p-benzoylphenylalanine); Oryctolagus cuniculus [Gao 1995]
- 0.0084 mM for KKRAARATSNVFA (25°C, pH 7); Oryctolagus cuniculus [Gao 1995]
- 0.011 mM for myosin regulatory light chain (pH 7, A986P); Oryctolagus cuniculus [Padre 2000]
- 0.011-0.02 mM for myosin light chain (30°C, pH 7); Bos taurus [Wolf 1980]
- 0.014 mM for myosin regulatory light chain (pH 7, wild type); Oryctolagus cuniculus [Padre 2000]
- 0.0156 mM for Limulus myosin light chain (25°C, pH 7.5); Limulus sp. [Sellers 1984]
- 0.018 mM for myosin light chain (23-25°C, pH 7.5); Homo sapiens [Hathaway 1979]
- 0.018 mM for myosin light chain (30°C, pH 7.5); Rattus norvegicus [Bissonnette 1989]
- 0.019 mM for myosin light chain (25°C, pH 7.6, bound to myosin); Oryctolagus cuniculus [Nagamoto 1984]
- 0.02-0.027 mM for turkey gizzard myosin light chain (30°C, pH 6.8); Bos taurus [Bartelt 1987]
- 0.02-0.027 mM for turkey gizzard myosin light chain (30°C, pH 7); Sus scrofa [Higashi 1983]
- 0.02-0.027 mM for turkey gizzard myosin light chain (30°C, pH 7.6, ATP); Bos taurus [Serventi 1986]
- 0.04 mM for turkey gizzard myosin light chain (pH 7.5, myometrium enzyme); Ovis aries [Pato 1991]
- 0.05 mM for ATP; Meleagris gallopavo [Adelstein 1982]
- 0.05 mM for ATP (24°C, pH 7.3); Meleagris gallopavo [Adelstein 1981]
- 0.05-0.063 mM for bovine cardiac muscle myosin light chain; Gallus gallus [Nunnally 1985]
- 0.05-0.063 mM for isolated myosin light chain (25°C, pH 7.6); Oryctolagus cuniculus [Nagamoto 1984]
- 0.073 mM for ATP (30°C, pH 7.5); Rattus norvegicus [Bissonnette 1989]
- 0.075 mM for ATP; Bos taurus [Rogers 1989]
- 0.094-0.096 mM for skeletal muscle myosin light chain; Gallus gallus [Nunnally 1985]
- 0.1-0.2 mM for [rabbit white skeletal muscle myosin P-light chain] (27°C, pH 7.6); Oryctolagus cuniculus [Pires 1977]
- 0.11 mM for kemptamide (30°C, pH 6.8); Bos taurus [Bartelt 1987]
- 0.121 mM for ATP (23-25°C, pH 7.5); Homo sapiens [Hathaway 1979]
- 0.167 mM for ATP; Gallus gallus [Nunnally 1985]
- 0.175 mM for ATP (30°C, pH 8); Bos taurus [Walsh 1979]
- 0.22 mM for ATP (30°C, pH 7); Bos taurus [Wolf 1980]
- 0.224 mM for ATP; Oryctolagus cuniculus [Nunnally 1985]

kcat:
- steady-state kinetics: comparison of smooth muscle myosin II and non-muscle myosin IIB as substrates, overview. MLCK has an about 2fold higher kcat for both smooth muscle myosin II substrates compared with non-muscle myosin IIB substrates, whereas Km values are very similar; Gallus gallus [Alcala 2016]
- 12.6 s-1 for [non-muscle regulatory light chain] (pH 7.6, 25°C); Gallus gallus [Alcala 2016]
- 12.8 s-1 for [smooth muscle heavy meromyosin] (pH 7.6, 25°C); Gallus gallus [Alcala 2016]
- 16 s-1 for myosin light chain (25°C, pH 7.6, isolated); Oryctolagus cuniculus [Nagamoto 1984]
- 19 s-1 for myosin light chain (25°C, pH 7.6, bound to myosin); Oryctolagus cuniculus [Nagamoto 1984]
- 28.6 s-1 for [smooth muscle regulatory light chain] (pH 7.6, 25°C); Gallus gallus [Alcala 2016]
- 5.17 s-1 for myosin light chain (23-25°C, pH 7.5); Homo sapiens [Hathaway 1979]
- 8 s-1 for [non-muscle heavy meromyosin IIB] (pH 7.6, 25°C); Gallus gallus [Alcala 2016]
- 88 s-1 for myosin light chain (25°C, pH 7.6, isolated, freshly prepared); Oryctolagus cuniculus [Nagamoto 1984]

kcat/KM:
- myosin light chain kinase has a 1.6fold and 1.5fold higher kcat/Km for smooth versus non-muscle-free regulatory light chain and heavy meromyosin, respectively; Gallus gallus [Alcala 2016]
- 2470 mM-1 s-1 for [non-muscle regulatory light chain] (pH 7.6, 25°C); Gallus gallus [Alcala 2016]
- 3200 mM-1 s-1 for [non-muscle heavy meromyosin IIB] (pH 7.6, 25°C); Gallus gallus [Alcala 2016]
- 3972 mM-1 s-1 for [smooth muscle regulatory light chain] (pH 7.6, 25°C); Gallus gallus [Alcala 2016]
- 4923 mM-1 s-1 for [smooth muscle heavy meromyosin] (pH 7.6, 25°C); Gallus gallus [Alcala 2016]

Specific activity:
- 1280 pmol/min/pmol; Oryctolagus cuniculus [Lin 1999]
- quantification of enzyme activity using a Ca2+/calmodulin-dependent fluorescent biosensor MLCK in vitro or in vivo, overview; Homo sapiens [Geguchadze 2004]
- quantitative determination of phosphorylated myosin light chain; Ovis aries [Injeti 2008]
- 0.00615 µmol/min/mg; Dictyostelium discoideum [Tan 1990]
- 0.3-0.8 µmol/min/mg; Oryctolagus cuniculus [Pires 1974]
- 0.47 µmol/min/mg; Rattus norvegicus [Bissonnette 1989]
- 1.8 µmol/min/mg; Bos taurus [Conti 1991]
- 1.8 µmol/min/mg (myosin light chain, isolated); Bos taurus [Bartelt 1987]
- 13 µmol/min/mg (BpaKKRAARATSNVFA as substrate); Oryctolagus cuniculus [Gao 1995]
- 18.5 µmol/min/mg; Bos taurus [Wolf 1980]
- 19.9 µmol/min/mg (KKRAARATSNVFA as substrate); Oryctolagus cuniculus [Gao 1995]
- 2.51 µmol/min/mg (myosin light chain, in native myosin); Bos taurus [Bartelt 1987]
- 24 µmol/min/mg (skeletal muscle); Oryctolagus cuniculus [Nagamoto 1984, Conti 1991]
- 25 µmol/min/mg; Oryctolagus cuniculus [Pires 1977]
- 3.1 µmol/min/mg; Homo sapiens [Hathaway 1979]
- 33 µmol/min/mg; Gallus gallus [Nunnally 1985]
- 5.4 µmol/min/mg (rabbit uterine myosine); Ovis aries [Pato 1991]
- 6 µmol/min/mg; Meleagris gallopavo [Adelstein 1981, Adelstein 1982, Conti 1991]
- 6.1-8.7 µmol/min/mg; Meleagris gallopavo [Walsh 1982]
- 7.7 µmol/min/mg (turkey gizzard myosine); Ovis aries [Pato 1991]
- 7.9 µmol/min/mg; Bos taurus, Sus scrofa [Yamazaki 1987, Higashi 1983, Conti 1991]
- 8.1-8.9 µmol/min/mg; Bos taurus [Walsh 1982]

Function:
- structure-function analysis of the non-muscle myosin light chain kinase (nmMLCK) isoform by NMR spectroscopy and molecular modeling, overview. The two major nmMLCK splice variants, nmMLCK1 (about 211 kDa) and nmMLCK2 (about 203 kDa), differ by 69 amino acids within exon 11 (partially deleted in nmMLCK2), a stretch that contains the highly phosphorylated Y464 and Y471, suggesting that nmMLCK splice variants are differentially regulated by Tyr phosphorylation. Potential involvement of S147P and P21H SNP sites in nmMLCK1 in phosphorylation-dependent binding of 14-3-3 proteins; Homo sapiens [Shen 2015]
- malfunction (MLCK activates myosin Mg-ATPase activity by phosphorylating Thr-18/Ser-19 on the RLC of myosin II, thereby initiating cross-bridge movements of both smooth muscle and non-muscle. MLCK deletion causes enhanced cell protrusion along with a reduction of membrane tension and is rescued by kinase-dead MLCK or five-DFRXXL motif. The deletion of MLCK results in fast cell migration, enhanced protrusion formation, but no alteration of myosin light chain phosphorylation. The mutant cells show reduced membrane tether force and fewer membrane F-actin filaments, as well as a higher average migrating velocity and protrusion compared to wild-type); Mus musculus [Chen 2014]
- malfunction (MLCK depletion modifies voltage-operated Ca2+ channels. KCl- and AVP-induced Ca2+ signals and voltage-activated Ca2+ current are decreased in MLCK-depleted A7r5 cells. MLCK enzyme inhibition leads to a significant inhibition of cytosolic Ca2+ increase (64%) and contraction induced by 50 mM KCl (92%). Phenotype, detailed overview. Voltage-dependent Ca2+ channel gene expression is decreased by MLCK downregulation); Rattus norvegicus [Martinsen 2014]
- malfunction (MLCK enzyme inhibitors reduce paracellular barrier dysfunction in ischemic porcine ileum. Pharmacological inhibitions of MLCK significantly reduce paracellular permeability and occludin internalization in in vitro anoxia/reoxygenation injury and ex vivo porcine ischemic injury experimental models); Sus scrofa [Jin 2016]
- malfunction (MLCK-deficient mice lack bronchial constrictions in normal and asthmatic airways, while the asthmatic inflammation response is not affected); Mus musculus [Zhang 2010]
- malfunction (decreasing MLCK activity in 4-dpf cells results in longer edge lifetimes and wider edges. Enzyme inhibition causes no change in the lateral propagation rate, but an increase in edge lifetime, which suggests that MLCK activity regulates edge size by controlling edge lifetime); Danio rerio [Lou 2015]
- malfunction (in cultured cardiomyocytes, the knockdown of cMLCK impaired epinephrine-induced activation of sarcomere reassemble and overexpression of cMLCK promoted sarcomere organization. The lack of MLC2 phosphorylation in heart induces reduction in cardiac performance in genetically modified cMLCK knockout mice. Reduced levels of MLC2 phosphorylation induces cardiac dysfunction); Mus musculus [Taniguchi 2015]
- malfunction (in knockout mice, the lack of MLCK-mediated phosphorylation of myosin in tracheal, bronchial, and gastrointestinal smooth muscle cannot be rescued by other kinases); Gallus gallus [Alcala 2016]
- malfunction (in meiosis I, MLCK inhibition and other myosin perturbations impair spindle migration and first polar body emission. Inhibition of the MEK1/2-MAPK pathway with U0126 leads to reduced levels of phosphorylated myosin-regulatory light chain (pMRLC) and causes a reduction in cortical tension, effects that are mimicked by treatment with the myosin light chain kinase (MLCK) inhibitor ML-7. MAPK or MLCK inhibition induces loss of normal cortical spindle localization or parthenogenetic egg activation. This parthenogenesis is dependent on cytosolic and extracellular calcium and can be rescued by hyperloading eggs with zinc, suggesting that these effects of inhibition of MLCK or the MAPK pathway are linked with dysregulation of ion homeostasis, overview); Mus musculus [McGinnis 2015]
- malfunction (induced endocytosis is slowed by acute inhibition of MLCK and by downregulation of MLCK via RNA interference while the total amount of vesicle exocytosis and somatic Ca2+channel current does not change with MLCK down-regulation. Downregulation of MLCK prevents depolarization-induced phosphorylation of myosin light chain, an effect shared by blockers of Ca2+ channels and calmodulin. Downregulation of MLCK does not decrease the amount of exocytosis); Rattus norvegicus [Li 2016]
- malfunction (mice harboring a deletion of the nmMLCK gene exhibit protection from radiation-induced lung injury, as assessed by attenuated vascular leakage and leukocyte infiltration); Mus musculus [Wang 2016]
- malfunction (mutation S140D/S149D attenuates the phosphorylation at Ser140 and Ser149 by PKA and Aurora B kinases); Gallus gallus [Vilitkevich 2015]
- malfunction (non-muscle myosin light chain kinase (nmMLCK) mutations P21H, S147P, and V261A (all located to loops that connect the immunoglobulin-like domains of nmMLCK) alter the enzyme conformation and the N-terminal amino acid sequence of the non-muscle isoform of MLCK and are highly associated with susceptibility to acute lung injury and asthma, especially in individuals of African descent); Homo sapiens [Shen 2015]
- metabolism (MAPK3/1 (ERK1/2, EC 2.7.11.24) and myosin light chain kinase in mammalian eggs affect myosin-II function and regulate the metaphase II state in a calcium- and zinc-dependent manner. Vertebrate eggs are arrested at metaphase of meiosis II, a state classically known as cytostatic factor arrest. Maintenance of this arrest until the time of fertilization and then fertilizationinduced exit from metaphase II are crucial for reproductive success, overview); Mus musculus [McGinnis 2015]
- physiological function (MLCK phosphorylates myosin regulatory light chain (MRLC, also known as MYL9), which enables myosin-II organization into bipolar thick filaments); Mus musculus [McGinnis 2015]
- physiological function (MLCK phosphorylates myosin regulatory light chain and controls muscle contraction of skeletal muscle, smooth muscle, and cardiac muscle); Rattus norvegicus [Takashima 2009]
- physiological function (MLCK regulates cell migration not by myosin regulatory light chain phosphorylation but possibly through a membrane tension-based mechanism, which is a distinct regulatory mechanism of protrusion during cell migration. MLCK is not required for myosin phosphorylation in a migrating cell, but negatively controls migration by maintaining membrane tension. A critical role of MLCK in cell migration involves regulating the cell membrane tension and protrusion necessary for migration, thereby stabilizing the membrane skeleton through F-actin-binding activity. MLCK regulates the membrane F-actin skeleton. MLCK regulates cell spreading through 5DFRXXL in a kinase-independent manner); Mus musculus [Chen 2014]
- physiological function (MLCK-induced phosphorylation of smooth muscle myosin and MLCK-induced mechanical activation of smooth muscle myosin to move actin filaments, likely by increasing the time the MLCK remains close to the surface-attached myosin); Gallus gallus [Hong 2013]
- physiological function (high molecular weight myosin light chain kinase is a multifunctional protein involved in myosin II activation and integration of cytoskeletal components in cells, phosphorylation regulates interaction of 210-kDa myosin light chain kinase N-terminal domain with actin cytoskeleton. Phosphorylation at serine residues 140/149 by cAMP-dependent protein kinase (PKA) and Aurora B leads to a decrease in N27-157 binding to actin. Enzyme-cytoskeleton interactions: in non-muscle cells, MLCK210 functions as a cytoskeleton integrator and motility organizer. MLCK210 resides on microfilament bundles via its central high affinity actin binding site, whereas both the N- and C-terminal tails of the molecule are engaged in reversible interaction with other cytoskeletal and motile components of the cell. While MLCK210 resides on actin filaments, its KRPdomain binds to soluble monomeric non-muscle myosin II and facilitates the presentation of myosin II to the catalytic core of the kinase. Phosphorylation of myosin II allows selfassembly of myosin filaments, thereby supporting localized actomyosin motility, modelling); Gallus gallus [Vilitkevich 2015]
- physiological function (in cardiac muscle the dominant regulatory mechanism is centered on the thin-filament protein, troponin, where binding of Ca2+ to troponin C induces contraction. MLC2 phosphorylation plays modulatory roles. The spatial gradient of MLC2 phosphorylation from base to apex and from endocardium to epicardium plays a physiological role in producing cardiac torsion and maintaining normal cardiac contraction. MLC2 phosphorylation may influence actin-myosin interactions independent to the actin-bound regulatory proteins. Cardiac myosin light chain kinase (cMLCK) plays an obligatory role in maintaining the phosphorylation levels of regulatory myosin light chain (MLC2), which is thought to be crucial for regulation of cardiac function. The papillary muscle twitch tension induced by electrical field stimulation is smaller in C57BL/6N than C57BL/6J. Phenylephrine has no effect on MLC2v phosphorylation in either strains but increased the twitch tension more potently in C57BL/6J than in C57BL/6N. Calyculin A increased papillary muscle MLC2v phosphorylation to a similar extent in both strains but increased the phenylephrine-induced inotropic response only in C57BL/6N. cMLCK is an indispensable kinase for MLC2 phosphorylation in myocardium); Mus musculus [Taniguchi 2015]
- physiological function (keratocytes from 2 d postfertilization (dpf) embryos resemble canonical fanshaped keratocytes, but keratocytes from 4 dpf embryos often form multiple protrusions despite unchanged membrane tension. 4-dpf Cells have multiple protrusions because the protrusions are intrinsically small. The multiple-protrusion phenotype is primarily due to increased myosin light chain kinase (MLCK) expression. MLCK activity influences cell polarity by increasing myosin accumulation in lamellipodia, which locally decreases protrusion lifetime, limiting lamellipodial size and allowing for multiple protrusions to coexist within the context of membrane tension limiting protrusion globally, while Rho kinase regulates myosin accumulation at the cell rear and does not determine protrusion size. MLCK-specific mechanism for controlling cell polarity via regulation of myosin activity in protrusions, overview. Enzyme inhibition causes no change in the lateral propagation rate, but an increase in edge lifetime, which suggests that MLCK activity regulates edge size by controlling edge lifetime); Danio rerio [Lou 2015]
- physiological function (lamellipodia contractility regulated by the enzyme is responsible for the intriguing turning behavior of T cells climbing sharp-edged ramp-like structures. The enzyme activity is responsible for the reduction of velocity and turning of T cells encountering ramp-like structures); Mus musculus [Song 2017]
- physiological function (myosin light chain kinase (MLCK) facilitates endocytosis of synaptic vesicles at hippocampal boutons through activity-dependent phosphorylation of myosin downstream of Ca2+/calmodulin. MLCK is an important activity-dependent regulator of vesicle recycling in hippocampal neurons, which are critical for learning and memory. MLCK positively regulates vesicle endocytosis at hippocampal boutons. MLCK regulates endocytosis by functioning between Ca2+/calmodulin and myosin); Rattus norvegicus [Li 2016]
- physiological function (myosin light chain kinase (MLCK) has been shown to alter barrier function via regulation of interepithelial tight junctions. Intestinal anoxia/reoxygenation injury disrupts tight junctions barrier function via MLCK activation and myosin light chain phosphorylation, MLC phosphorylation was significantly increased by anoxia/reoxygenation injury. MLCK-induced occludin endocytosis mediates intestinal epithelial barrier dysfunction during anoxia/reoxygenation injury. The perijunctional actomyosin ring contracts in response to myosin light chain (MLC) phosphorylation, primarily by myosin light chain kinase (MLCK) activation. This in turn leads to tight junction opening); Sus scrofa [Jin 2016]
- physiological function (myosin light chain kinase acts as a central participant in the contractile signaling module of tonic smooth muscle); Mus musculus [Zhang 2010]

References:
[Kemp 1991] Kemp, B.E.; Pearson, R.B.; House, M. Pseudosubstrate-based peptide inhibitors (1991), Methods Enzymol., 201, 287-304.
[Tan 1990] Tan, J.L.; Spudich, J.A. Dictyostelium myosin light chain kinase. Purification and characterization (1990), J. Biol. Chem., 265, 13818-13824.
[Gallagher 1991a] Gallagher, P.J.; Herring, B.P.; Griffin, S.A.; Stull, J.T. Molecular characterization of a mammalian smooth muscle myosin light chain kinase [published erratum appears in J Biol Chem 1992 May 5;267(13):9450] (1991), J. Biol. Chem., 266, 23936-23944.
[Pires 1974] Pires, E.; Perry, S.V.; Thomas, M.A.W. Myosin light-chain kinase, a new enzyme from striated muscle (1974), FEBS Lett., 41, 292-296.
[Pires 1977] Pires, E.M.V.; Perry, S.V. Purification and properties of myosin light-chain kinase from fast skeletal muscle (1977), Biochem. J., 167, 137-146.
[Nagamoto 1984] Nagamoto, H.; Yagi, K. Properties of myosin light chain kinase prepared from rabbit skeletal muscle by an improved method (1984), J. Biochem., 95, 1119-1130.
[Hathaway 1979] Hathaway, D.R.; Adelstein, R.S. Human platelet myosin light chain kinase requires the calcium-binding protein calmodulin for activity (1979), Proc. Natl. Acad. Sci. USA, 76, 1653-1657.
[Serventi 1986] Serventi, I.M.; Coffee, C.J. Characterization of myosin light-chain kinase from bovine adrenal medulla (1986), Arch. Biochem. Biophys., 245, 379-388.
[Walsh 1982] Walsh, M.P.; Hinkins, S.; Flink, I.L.; Hartshorne, D.J. Bovine stomach myosin light chain kinase: purification, characterization, and comparison with the turkey gizzard enzyme (1982), Biochemistry, 21, 6890-6896.
[Walsh 1979] Walsh, M.P.; Vallet, B.; Autric, F.; Demaille, J.G. Purification and characterization of bovine cardiac calmodulin-dependent myosin light chain kinase (1979), J. Biol. Chem., 254, 12136-12144.
[Wolf 1980] Wolf, H.; Hofmann, F. Purification of myosin light chain kinase from bovine cardiac muscle (1980), Proc. Natl. Acad. Sci. USA, 77, 5852-5855.
[Bartelt 1987] Bartelt, D.C.; Moroney, S.; Wolff, D.J. Purification, characterization and substrate specificity of calmodulin-dependent myosin light-chain kinase from bovine brain (1987), Biochem. J., 247, 747-756.
[Yamazaki 1987] Yamazaki, K.; Itoh, K.; Sobue, K.; Mori, T.; Shibata, N. Purification of caldesmon and myosin light chain (MLC) kinase from arterial smooth muscle: comparisons with gizzard caldesmon and MLC kinase (1987), J. Biochem., 101, 1-9.
[Rogers 1989] Rogers, J.C.; Williams, D.L. Kaempferol inhibits myosin light chain kinase (1989), Biochem. Biophys. Res. Commun., 164, 419-425.
[Pato 1991] Pato, M.D.; Lye, S.J.; Kerc, E. Purification and characterization of pregnant sheep myometrium myosin light chain kinase (1991), Arch. Biochem. Biophys., 287, 24-32.
[Higashi 1983] Higashi, K.; Fukunaga, K.; Matsui, K.; Maeyama, M.; Miyamoto, E. Purification and characterization of myosin light-chain kinase from porcine myometrium and its phosphorylation and modulation by cyclic AMP-dependent protein kinase (1983), Biochim. Biophys. Acta, 747, 232-240.
[Bissonnette 1989] Bissonnette, M.; Kuhn, D.; de Lanerolle, P. Purification and characterization of myosin light-chain kinase from the rat pancreas (1989), Biochem. J., 258, 739-747.
[Jinsart 1992] Jinsart, W.; Ternai, B.; Polya, G.M. Inhibition of myosin light chain kinase, cAMP-dependent protein kinase, protein kinase C and of plant Ca(2+)-dependent protein kinase by anthraquinones (1992), Biol. Chem. Hoppe-Seyler, 373, 903-910.
[Adelstein 1981] Adelstein, R.S.; Klee, C.B. Purification and characterization of smooth muscle myosin light chain kinase (1981), J. Biol. Chem., 256, 7501-7509.
[Adelstein 1982] Adelstein, R.S.; Klee, C.B. Purification of smooth muscle myosin light-chain kinase (1982), Methods Enzymol., 85, 298-308.
[Conti 1991] Conti, M.A.; Adelstein, R.S. Purification and properties of myosin light chain kinases (1991), Methods Enzymol., 196, 34-47.
[Nunnally 1985] Nunnally, M.H.; Rybicki, S.B.; Stull, J.T. Characterization of chicken skeletal muscle myosin light chain kinase. Evidence for muscle-specific isozymes (1985), J. Biol. Chem., 260, 1020-1026.
[Sellers 1984] Sellers, J.R.; Harvey, E.V. Purification of myosin light chain kinase from Limulus muscle (1984), Biochemistry, 23, 5821-5826.
[Jinsart 1991a] Jinsart, W.; Ternai, B.; Polya, G.M. Inhibition of wheat embryo calcium-dependent protein kinase and avian myosin light chain kinase by flavonoids and related compounds (1991), Biol. Chem. Hoppe-Seyler, 372, 819-827.
[Nakanishi 1992] Nakanishi, S.; Kakita, S.; Takahashi, I.; Kawahara, K.; Tsukada, E.; Sano, T.; Yamada, K.; Yoshida, M.; Kase, H.; Matsuda, Y.; Hashimoto, Y.; Nonomura, Y. Wortmannin, a microbial product inhibitor of myosin light chain kinase (1992), J. Biol. Chem., 267, 2157-2163.
[Nakanishi 1989] Nakanishi, S.; Ando, K.; Kawamoto, I.; Matsuda, Y. MS-347a, a new inhibitor of myosin light chain kinase from Aspergillus sp. KY52178 (1989), J. Antibiot., 46, 1775-1781.
[Jinsart 1991b] Jinsart, W.; Ternai, B.; Polya, G.M. Inhibition and activation of wheat embryo calcium-dependent protein kinase and inhibition of avian myosin light chain kinase by long chain aliphatic amphiphiles (1991), Plant Sci., 78, 165-175.
[Stull 1986] Stull, J.T.; Nunnally, M.H.; Michnoff, C.H in Calmoduline-dependent protein kinases (1986), The Enzymes, 3rd. Ed. (Boyer, P. D. , Krebs, E. G. , eds. ), 17, 113-166.
[Gao 1995] Gao, Z.H.; Zhi, G.; Herring, B.P.; Moomaw, C.; Deogny, L.; Slaughter, C.A.; Stull, J.T. Photoaffinity labeling of a peptide substrate to myosin light chain kinase (1995), J. Biol. Chem., 270, 10125-10135.
[Lin 1999] Lin, P.; Luby-Phelps, K.; Stull, J.T. Properties of filament-bound myosin light chain kinase (1999), J. Biol. Chem., 274, 5987-5994.
[Padre 2000] Padre, R.C.; Stull, J.T. Conformational requirements for Ca2+/calmodulin binding and activation of myosin light chain kinase (2000), FEBS Lett., 472, 148-152.
[Geguchadze 2004] Geguchadze, R.; Zhi, G.; Lau, K.S.; Isotani, E.; Persechini, A.; Kamm, K.E.; Stull, J.T. Quantitative measurements of Ca(2+)/calmodulin binding and activation of myosin light chain kinase in cells (2004), FEBS Lett., 557, 121-124.
[Injeti 2008] Injeti, E.R.; Sandoval, R.J.; Williams, J.M.; Smolensky, A.V.; Ford, L.E.; Pearce, W.J. Maximal stimulation-induced in situ myosin light chain kinase activity is upregulated in fetal compared to adult ovine carotid arteries (2008), Am. J. Physiol. Heart Circ. Physiol., 295, H2289-H2298.
[Chan 2008] Chan, J.Y.; Takeda, M.; Briggs, L.E.; Graham, M.L.; Lu, J.T.; Horikoshi, N.; Weinberg, E.O.; Aoki, H.; Sato, N.; Chien, K.R.; Kasahara, H. Identification of cardiac-specific myosin light chain kinase (2008), Circ. Res., 102, 571-580.
[Fajmut 2008] Fajmut, A.; Brumen, M. MLC-kinase/phosphatase control of Ca2+ signal transduction in airway smooth muscles (2008), J. Theor. Biol., 252, 474-481.
[Feighery 2008] Feighery, L.M.; Cochrane, S.W.; Quinn, T.; Baird, A.W.; OToole, D.; Owens, S.E.; ODonoghue, D.; Mrsny, R.J.; Brayden, D.J. Myosin light chain kinase inhibition: correction of increased intestinal epithelial permeability in vitro (2008), Pharm. Res., 25, 1377-1386.
[Takashima 2009] Takashima, S. Phosphorylation of myosin regulatory light chain by myosin light chain kinase, and muscle contraction (2009), Circ. J., 73, 208-213.
[Zhang 2010] Zhang, W.C.; Peng, Y.J.; Zhang, G.S.; He, W.Q.; Qiao, Y.N.; Dong, Y.Y.; Gao, Y.Q.; Chen, C.; Zhang, C.H.; Li, W.; Shen, H.H.; Ning, W.; Kamm, K.E.; Stull, J.T.; Gao, X.; Zhu, M.S. Myosin light chain kinase is necessary for tonic airway smooth muscle contraction (2010), J. Biol. Chem., 285, 5522-5531.
[Jin 2016] Jin, Y.; Blikslager, A.T. Myosin light chain kinase mediates intestinal barrier dysfunction via occludin endocytosis during anoxia/reoxygenation injury (2016), Am. J. Physiol. Cell Physiol., 311, C996-C1004.
[Vilitkevich 2015] Vilitkevich, E.L.; Khapchaev, A.Y.; Kudryashov, D.S.; Nikashin, A.V.; Schavocky, J.P.; Lukas, T.J.; Watterson, D.M.; Shirinsky, V.P. Phosphorylation regulates interaction of 210-kDa myosin light chain kinase N-terminal domain with actin cytoskeleton (2015), Biochemistry (Moscow), 80, 1288-1297.
[Hong 2013] Hong, F.; Facemyer, K.C.; Carter, M.S.; Jackson, d.e.l..R.; Haldeman, B.D.; Ruana, N.; Sutherland, C.; Walsh, M.P.; Cremo, C.R.; Baker, J.E. Kinetics of myosin light chain kinase activation of smooth muscle myosin in an in vitro model system (2013), Biochemistry, 52, 8489-8500.
[McGinnis 2015] McGinnis, L.A.; Lee, H.J.; Robinson, D.N.; Evans, J.P. MAPK3/1 (ERK1/2) and myosin light chain kinase in mammalian eggs affect myosin-II function and regulate the metaphase II state in a calcium- and zinc-dependent manner (2015), Biol. Reprod., 92, 146.
[Alcala 2016] Alcala, D.B.; Haldeman, B.D.; Brizendine, R.K.; Krenc, A.K.; Baker, J.E.; Rock, R.S.; Cremo, C.R. Myosin light chain kinase steady-state kinetics: comparison of smooth muscle myosin II and nonmuscle myosin IIB as substrates (2016), Cell Biochem. Funct., 34, 469-474.
[Martinsen 2014] Martinsen, A.; Dessy, C.; Morel, N. Regulation of calcium channels in smooth muscle: new insights into the role of myosin light chain kinase (2014), Channels, 8, 402-413.
[Chen 2014] Chen, C.; Tao, T.; Wen, C.; He, W.Q.; Qiao, Y.N.; Gao, Y.Q.; Chen, X.; Wang, P.; Chen, C.P.; Zhao, W.; Chen, H.Q.; Ye, A.P.; Peng, Y.J.; Zhu, M.S. Myosin light chain kinase (MLCK) regulates cell migration in a myosin regulatory light chain phosphorylation-independent mechanism (2014), J. Biol. Chem., 289, 28478-28488.
[Lou 2015] Lou, S.S.; Diz-Munoz, A.; Weiner, O.D.; Fletcher, D.A.; Theriot, J.A. Myosin light chain kinase regulates cell polarization independently of membrane tension or Rho kinase (2015), J. Cell Biol., 209, 275-288.
[Li 2016] Li, L.; Wu, X.; Yue, H.Y.; Zhu, Y.C.; Xu, J. Myosin light chain kinase facilitates endocytosis of synaptic vesicles at hippocampal boutons (2016), J. Neurochem., 138, 60-73.
[Shen 2015] Shen, K.; Ramirez, B.; Mapes, B.; Shen, G.R.; Gokhale, V.; Brown, M.E.; Santarsiero, B.; Ishii, Y.; Dudek, S.M.; Wang, T.; Garcia, J.G. Structure-function analysis of the non-muscle myosin light chain kinase (nmMLCK) isoform by NMR spectroscopy and molecular modeling: influence of MYLK variants (2015), PLoS ONE, 10, e0130515.
[Taniguchi 2015] Taniguchi, M.; Okamoto, R.; Ito, M.; Goto, I.; Fujita, S.; Konishi, K.; Mizutani, H.; Dohi, K.; Hartshorne, D.J.; Itoh, T. New isoform of cardiac myosin light chain kinase and the role of cardiac myosin phosphorylation in alpha1-adrenoceptor mediated inotropic response (2015), PLoS ONE, 10, e0141130.
[Kamikubo 2020] Kamikubo, K.; Tsukamoto, O.; Uyama-Saito, Y.; Oya, R.; Tsubota, T.; Fujino, N.; Asano, Y.; Kato, H.; Matsuoka, K.; Takashima, S. Non-radioactive in vitro cardiac myosin light chain kinase assays (2020), J. Vis. Exp., 160, e61168 .
[Wang 2016] Wang, T.; Mathew, B.; Wu, X.; Shimizu, Y.; Rizzo, A.N.; Dudek, S.M.; Weichselbaum, R.R.; Jacobson, J.R.; Hecker, L.; Garcia, J.G. Nonmuscle myosin light chain kinase activity modulates radiation-induced lung injury (2016), Pulm. Circ., 6, 234-239 .
[Song 2017] Song, K.H.; Lee, J.; Jung, H.R.; Park, H.; Doh, J. Turning behaviors of T cells climbing up ramp-like structures are regulated by myosin light chain kinase activity and lamellipodia formation (2017), Sci. Rep., 7, 11533 .